Equation: (2E)-geranyl diphosphate = tricyclene + diphosphate
Left side:
- (2E)-geranyl diphosphate [geranyl diphosphate(3−)]: CHEBI:58057; formula C10H17O7P2, charge -3; SMILES CC(C)=CCC/C(C)=C/COP(=O)([O-])OP(=O)([O-])[O-]
Right side:
- tricyclene: CHEBI:64266; formula C10H16, charge 0; SMILES CC1(C)C2CC3C(C2)C31C
- diphosphate [diphosphate(3−)]: CHEBI:33019; formula HO7P2, charge -3; SMILES O=P([O-])([O-])OP(=O)([O-])O
Reaction SMILES (left to right): CC(C)=CCC/C(C)=C/COP(=O)([O-])OP(=O)([O-])[O-]>>CC1(C)C2CC3C(C2)C31C.O=P([O-])([O-])OP(=O)([O-])O
Status: approved, chemically balanced.

Enzymes curated in Swiss-Prot (8 proteins, 6 organisms):
- Antirrhinum majus (Garden snapdragon): 0e23 (Q84NC8; experimental; PMID:12724546); 1e20 (Q84NC9; experimental; PMID:12724546); Oc15 (Q84ND0; experimental; PMID:12724546)
- Arabidopsis thaliana (Mouse-ear cress): TPS10 (Q9ZUH4; physiological direction left-to-right; experimental; PMID:10700382)
- Lotus japonicus (Lotus corniculatus var. japonicus): EBOS (Q672F7; experimental; PMID:15310830)
- Medicago truncatula (Barrel medic) (Medicago tribuloides): TPS4 (Q5UB07; experimental; PMID:19249223)
- Pinus contorta (Shore pine) (Lodgepole pine): TPS-(-)camp/(+)Apin1 (R9QMY8; physiological direction left-to-right; experimental; PMID:23679205)
- Solanum lycopersicum (Tomato) (Lycopersicon esculentum): TPS3 (G1JUH1; experimental; PMID:21813655)

Literature: PMID:19249223, PMID:15310830, PMID:12724546, PMID:21813655, PMID:10700382

Enzyme classification: EC 4.2.3.105, tricyclene synthase
Gene Ontology function: GO:0102701 tricyclene synthase activity
Cross-references: MetaCyc RXN-5121; KEGG R09961
Rhea entry RHEA:32687.
